PRDM16 acts as a key chromatin adapter that mediates differentiation of beige adipocytes from white adipocytes (Human).
GO-CAM causal activity model. Organism: Homo sapiens.
Gene products: EHMT1, PPARG, PRDM16

Activities:
1. nuclear receptor activity, enabled by PPARG [sequence similarity: GO_REF:0000024]
   input: PRDM16 [GO_REF:0000024]
   occurs in: nucleus (part of white adipocyte) [GO_REF:0000024]
   part of: fat cell differentiation [GO_REF:0000024]
   small-molecule activator (+): 15-deoxy-Delta(12,14)-prostaglandin J2(1-)
   directly positively regulates (+) step 2 (PRDM16 transcription corepressor activity) [sequence similarity: GO_REF:0000024]

2. transcription corepressor activity, enabled by PRDM16 [sequence similarity: GO_REF:0000024]
   input: EHMT1 [GO_REF:0000024]
   occurs in: chromatin [GO_REF:0000024]
   part of: protein localization to chromatin (part of beige fat cell differentiation) [GO_REF:0000024]
   directly positively regulates (+) step 4 (EHMT1 histone H3K9me2 methyltransferase activity) [sequence similarity: GO_REF:0000024]; step 3 (EHMT1 histone H3K9 trimethyltransferase activity) [sequence similarity: GO_REF:0000024]

3. histone H3K9 trimethyltransferase activity, enabled by EHMT1 [sequence similarity: GO_REF:0000024]
   occurs in: chromatin [GO_REF:0000024]
   part of: negative regulation of white fat cell differentiation [GO_REF:0000024]

4. histone H3K9me2 methyltransferase activity, enabled by EHMT1 [sequence similarity: GO_REF:0000024]
   occurs in: chromatin [GO_REF:0000024]
   part of: negative regulation of white fat cell differentiation [GO_REF:0000024]